Slc13a5
Organism: Mus musculus
Protein name: Na(+)/citrate cotransporter

Ligands in cell-cell communication lists:
- Citric acid: listed by MEBOCOST; metabolite transporter; PMID 33597751
- Fumaric acid: listed by MEBOCOST; metabolite transporter; PMID 31882442
- Malic acid: listed by MEBOCOST; metabolite transporter; PMID 31882442
- Succinic acid: listed by MEBOCOST; metabolite transporter; PMID 31882442